Ortholog: chloramphenicol-sensitive protein RarD
KEGG ortholog K05786
Symbol: rarD

Functional classification:
* KEGG Orthology (KO) > Brite Hierarchies > Protein families: signaling and cellular processes > Transporters
* Transporters > Other transporters > Electrochemical potential-driven transporters

Genes in model organisms:
* Escherichia coli K-12 MG1655: rarD
* Bacillus subtilis subsp. subtilis 168: yojE
* Pseudomonas aeruginosa PAO1: PA0485, PA3473

Cross-references:
* COG: COG2962
* TC: 2.A.7.7
